ganglioside GM2 (cpd41108) in ModelSEED biochemistry

formula C35H56N3O26R2, charge -1; SMILES *C(=O)N[C@@H](CO[C@@H]1O[C@H](CO)[C@@H](O[C@@H]2O[C@H](CO)[C@H](O[C@@H]3O[C@H](CO)[C@H](O)[C@H](O)[C@H]3NC(C)=O)[C@H](O[C@]3(C(=O)[O-])C[C@H](O)[C@@H](NC(C)=O)[C@H]([C@H](O)[C@H](O)CO)O3)[C@H]2O)[C@H](O)[C@H]1O)[C@@H](*)O

ChEBI 79218

Formed in:
- UDP-GalNAc + ganglioside GM3 <=> UDP + H+ + ganglioside GM2 (rxn51692)
Consumed in:
- H2O + ganglioside GM2 <=> N-Acetyl-beta-D-galactosamine + ganglioside GM3 (rxn52536)
- H2O + ganglioside GM2 <=> Neu5Ac + N-acetyl-beta-D-galactosaminyl-(1->4)-beta-D-galactosyl-(1->4)-beta-D-glucosyl-(1<->1')-ceramide (rxn52566)
- UDP-D-galactopyranose + ganglioside GM2 <=> UDP + H+ + ganglioside GM1 (rxn52589)